iCHOv1: SALVAGE PATHWAY
Organism: Cricetulus griseus
1 reaction and 1 gene.

- 5-Phospho-alpha-D-ribose 1-diphosphate + Uracil => Diphosphate + UMP in the cytosol. Uracil phosphoribosyltransferase (EC 2.4.2.9), encoded by Uprt. Rhea 13018, 13019; KEGG R00966; MetaNetX MNXR105142.